Automatic matches of the figure's words to Homo sapiens gene names (unchecked): IRS1, GRB2, GAB2, RHEB, MTOR, THEM4, MLST8, RICTOR, PRR5, PDK1, TSC1, TSC2, MDM2, PTEN, BAD, EIF4E, PDCD4, CCND1, BAX
Automatic matches of the figure's words to Mus musculus gene names (unchecked): Grb2, Gab2, Rheb, Mtor, Them4, Mlst8, Rictor, Prr5, Pdk1, Tsc1, Tsc2, Mdm2, Pten, Bad, Eif4e, Pdcd4, Ccnd1, Bax

Caption: Representation of AKT pathway and downstream effectors. Shown are the key molecular targets involved in AKT signaling. Upon growth factor binding to receptor tyrosine kinase (RTK), phosphoinositol bisphosphate (PIP2) is converted to phosphoinositol trisphosphate (PIP3), which recruits AKT and phosphoinositide-dependent kinase-1 (PDK1) to the plasma membrane by binding the PH domain to membrane lipids. PDK1 and mammalian target of rapamycin complex 2 (mTORC2) phosphorylate AKT, resulting in full activation of AKT. Phosphatase and tensin homolog (PTEN) and PH domain leucine-rich-protein phosphatase (PHLPP) negatively regulate AKT through dephosphorylation of PIP3 and AKT (serine-473 residue) respectively. Once activated AKT phosphorylates and inhibits the proline-rich AKT substrate of 40 kDa (PRAS40) and tuberous sclerosis complex 1 and 2 (TSC1 and TSC2) to promote protein synthesis. AKT blocks apoptosis through inhibition of BCL-2-antagonist of cell death (BAD), BCL-2-like protein 11 (BIM), and forkhead box protein O1 (FoxO1). It also phosphorylates MDM2, resulting in p53 degradation. AKT prevents cell cycle arrest and cyclin D1 degradation by phosphorylating and inhibiting cyclin dependent kinase inhibitor p27, and glycogen synthase kinase 3β (GSK3β).
Paper: Targeting AKT for cancer therapy. Maryam Shariati, et al. Expert Opin Investig Drugs. ;28(11):977-988. PMC6901085, F1
Pathway figure: Representation of AKT pathway and downstream effectors
